MNXR174839: ATP phosphohydrolase (disaccharide-importing)

Reaction: H(+) (MNXM1) [side 1] + ADP (MNXM40333) [side 1] + XXLG xyloglucan oligosaccharide (MNXM9240) [side 1] + phosphate (MNXM9) [side 1] = ATP (MNXM3) [side 1] + XXLG xyloglucan oligosaccharide (MNXM9240) [side 2] + H2O (WATER) [side 1]
Mass and charge balanced. Transport between compartments.
Compounds:
- H(+) (MNXM1; mnx:PROTON), H, charge 1, SMILES [H+]
- ADP (MNXM40333; chebi:456216), C10H12N5O10P2, charge -3, SMILES NC1=NC=NC2=C1N=CN2[C@@H]1O[C@H](COP(=O)([O-])OP(=O)([O-])[O-])[C@@H](O)[C@H]1O
- XXLG xyloglucan oligosaccharide (MNXM9240; metacycM:CPD-13376), C45H76O38, charge 0, SMILES OC[C@H]1O[C@@H](O[C@H]2[C@@H](OC[C@H]3O[C@@H](O[C@H]4[C@H](O)[C@@H](O)C(O)O[C@@H]4CO)[C@H](O)[C@@H](O)[C@@H]3O[C@@H]3O[C@H](CO[C@H]4OC[C@@H](O)[C@H](O)[C@H]4O)[C@@H](O[C@@H]4O[C@H](CO[C@H]5OC[C@@H](O)[C@H](O)[C@H]5O)[C@@H](O)[C@H](O)[C@H]4O)[C@H](O)[C@H]3O)OC[C@@H](O)[C@@H]2O)[C@H](O)[C@@H](O)[C@H]1O
- phosphate (MNXM9; chebi:43474), HO4P, charge -2, SMILES [H]OP(=O)([O-])[O-]
- ATP (MNXM3; chebi:30616), C10H12N5O13P3, charge -4, SMILES NC1=NC=NC2=C1N=CN2[C@@H]1O[C@H](COP(=O)([O-])OP(=O)([O-])OP(=O)([O-])[O-])[C@@H](O)[C@H]1O
- H2O (WATER; mnx:WATER), H2O, charge 0, SMILES [H]O[H]
EC numbers: 3.6.3.18 (Transferred entry: 7.5.2.2)

The same reaction in each source database:
- ModelSEED rxn18520 (ATP phosphohydrolase (disaccharide-importing); 3.6.3.18-RXN.ce.metaexp.CPD-13376_CPD-13376; oligosaccharide-transporting ATPase): H2O [inside] + ATP [inside] + XXLG xyloglucan oligosaccharide [outside] = ADP [inside] + Phosphate [inside] + H+ [inside] + XXLG xyloglucan oligosaccharide [inside]
